# microtubule-associated protein tau
KEGG ortholog K04380
Symbol: MAPT, TAU

[Pathways]
- MAPK signaling pathway (map04010)
- Alzheimer disease (map05010)
- Parkinson disease (map05012)
- Pathways of neurodegeneration - multiple diseases (map05022)

[Diseases]
- Parkinson disease (H00057)
- Amyotrophic lateral sclerosis (ALS) (H00058)
- Progressive supranuclear palsy (H00077)
- Frontotemporal lobar degeneration (H00078)

[Functional classification]
- KEGG Orthology (KO) > Brite Hierarchies > Protein families: metabolism > Protein phosphatases and associated proteins
- KEGG Orthology (KO) > Brite Hierarchies > Protein families: genetic information processing > Membrane trafficking
- KEGG Orthology (KO) > Brite Hierarchies > Protein families: signaling and cellular processes > Cytoskeleton proteins
- Protein phosphatases and associated proteins > Protein serine/threonine phosphatases > Phosphoprotein phosphatases (PPPs) > Protein phosphatase-1 > PP1-interacting proteins (PIPs)
- Membrane trafficking > Autophagy > Chaperone mediated autophagy (CMA) > Selective cargos
- Cytoskeleton proteins > Eukaryotic cytoskeleton proteins > Microtubules > Tubulin-binding proteins > Microtubule-associated proteins (MAPs)

[Genes in model organisms]
- Homo sapiens (human): MAPT
- Mus musculus (house mouse): Mapt
- Drosophila melanogaster (fruit fly): tau
- Rattus norvegicus (rat): Mapt
- Danio rerio (zebrafish): mapta, maptb

[References]
- Goedert M et al. Cloning and sequencing of the cDNA encoding a core protein of the paired helical filament of Alzheimer disease: identification as the microtubule-associated protein tau. Proc Natl Acad Sci U S A 85:4051-5 (1988) PMID:3131773
- Yoshida H and Goedert M. Phosphorylation of microtubule-associated protein tau by AMPK-related kinases. J Neurochem 120:165-76 (2012) doi:10.1111/j.1471-4159.2011.07523.x
